# NADH dehydrogenase [ubiquinone] 1 alpha subcomplex assembly factor 6
KEGG ortholog K18163
Symbol: NDUFAF6

[Pathways]
* Thermogenesis (map04714)

[Diseases]
* Mitochondrial complex I deficiency (H00473)
* Fanconi renotubular syndrome (H01198)

[Functional classification]
* KEGG Orthology (KO) > Brite Hierarchies > Protein families: genetic information processing > Mitochondrial biogenesis
* Mitochondrial biogenesis > Mitochondrial quality control factors > Mitochondrial respiratory chain complex assembly factors > Complex-I assembly factors

[Genes in model organisms]
* Homo sapiens (human): NDUFAF6
* Mus musculus (house mouse): Ndufaf6
* Drosophila melanogaster (fruit fly): sicily
* Caenorhabditis elegans (nematode): B0334.5
* Arabidopsis thaliana (thale cress): AT1G62730
* Rattus norvegicus (rat): Ndufaf6
* Danio rerio (zebrafish): ndufaf6
* Oryza sativa japonica (Japanese rice): 4339852

[References]
* Pagliarini DJ et al. A mitochondrial protein compendium elucidates complex I disease biology. Cell 134:112-23 (2008) doi:10.1016/j.cell.2008.06.016
